SBP1 (SGD:S000001026)
GO-CAM causal activity model. Organism: Saccharomyces cerevisiae S288C.

Annotated activities:
- SBP1 has eukaryotic initiation factor 4G binding [direct assay: PMID 22284680]
- SBP1 has mRNA 5'-UTR binding; part of negative regulation of translational initiation [direct assay, mutant phenotype: PMID 39617253]
- SBP1 has mRNA 5'-UTR binding; input PAB1; part of negative regulation of translational initiation (input PAB1) [direct assay, mutant phenotype: PMID 28986506]
- SBP1 has mRNA binding [high throughput direct assay: PMID 23222640]
- SBP1 acts in negative regulation of translation in response to stress [mutant phenotype: PMID 16782896]
- SBP1 acts in negative regulation of translation [direct assay: PMID 22284680]
Other statements:
- SBP1 (located in P-body (existence overlaps cellular response to glucose starvation)) [direct assay: PMID 23222640]
- SBP1 (located in P-body) [direct assay: PMID 16782896]
- SBP1 (located in cytoplasm) [direct assay: PMID 16782896]
- SBP1 (located in cytoplasmic stress granule (existence overlaps cellular response to azide)) [high throughput direct assay: PMID 26777405]
- SBP1 (located in cytoplasmic stress granule (existence overlaps cellular response to glucose starvation)) [direct assay: PMID 23222640]
- SBP1 (located in nucleolus) [direct assay: PMID 2121740]